adcyap1r1b (ZFIN:ZDB-GENE-110127-1)
Organism: Danio rerio
Type: Gene Ontology causal activity model

Annotated activities:
- adcyap1r1b acts causally upstream of or within hypothalamus development [mutant phenotype: PMID 18003738]